SynGO synapse annotation of Gabrd
GO-CAM causal activity model. Organism: Rattus norvegicus.
Rationale: Fig.6: "Although the incidence of δ subunit immunogold labeling in CIE rats was quite low [consistent with decreased levels of the δ subunit in these animals (Cagetti et al., 2003)], labeling was detected predominantly at perisynaptic locations on DG cell dendrites from CIE rats (91% of δ-labeled synapses; 32 of 35 labeled profiles; n = 3) (Fig. 6F).". Experimental description: " Male Sprague Dawley rats (170-190 g) were housed in the vivarium under a 12 h light/dark cycle..."
Gene products: Gabrd

Annotated activities:
1. activity of Gabrd [electron microscopy, immunodetection assay: PMID 16467523]
   occurs in: postsynaptic membrane (part of GABA-ergic synapse (part of hippocampal formation)) [PMID 16467523]